MNXR153417: 1-deoxy-D-xylulose-5-phosphate pyruvate-lyase (carboxylating)

Reaction: D-glyceraldehyde 3-phosphate + H(+) + pyruvate = CO2 + 1-deoxy-D-xylulose 5-phosphate
Mass and charge balanced.
Compounds:
- D-glyceraldehyde 3-phosphate (MNXM1372045; chebi:59776), C3H5O6P, charge -2, SMILES O=C[C@H](O)COP(=O)([O-])[O-]
- H(+) (MNXM1; mnx:PROTON), H, charge 1, SMILES [H+]
- pyruvate (MNXM23; chebi:15361), C3H3O3, charge -1, SMILES CC(=O)C(=O)[O-]
- CO2 (MNXM13; chebi:16526), CO2, charge 0, SMILES O=C=O
- 1-deoxy-D-xylulose 5-phosphate (MNXM622; chebi:57792), C5H9O7P, charge -2, SMILES CC(=O)[C@@H](O)[C@H](O)COP(=O)([O-])[O-]
EC numbers: 2.2.1.7 (1-deoxy-D-xylulose-5-phosphate synthase)

The same reaction in each source database:
- KEGG R05636 (1-deoxy-D-xylulose-5-phosphate pyruvate-lyase (carboxylating)): Pyruvate + D-Glyceraldehyde 3-phosphate <=> 1-Deoxy-D-xylulose 5-phosphate + CO2
- MetaCyc DXS-RXN: H+ + pyruvate + D-glyceraldehyde 3-phosphate => 1-deoxy-D-xylulose 5-phosphate + CO2
- Rhea 12605: D-glyceraldehyde 3-phosphate + pyruvate + H(+) = 1-deoxy-D-xylulose 5-phosphate + CO2
- SABIO-RK 5234: D-Glyceraldehyde 3-phosphate + Pyruvate = CO2 + 1-Deoxy-D-xylulose 5-phosphate
- ModelSEED rxn03909 (1-Deoxy-D-xylulose-5-phosphate pyruvate-lyase (carboxylating); 1-deoxy-D-xylulose 5-phosphate synthase; 1-deoxy-D-xylulose-5-phosphate pyruvate-lyase (carboxylating); 1-deoxy-D-xylulose-5-phosphate synthase; 1-deoxy-D-xylulose5-phosphatesynthase; DXP-synthase; R05636; pyruvate:D-glyceraldehyde-3-phosphate acetaldehydetransferase (decarboxylating)): Pyruvate + H+ + Glyceraldehyde3-phosphate = CO2 + 1-deoxy-D-xylulose5-phosphate
- ModelSEED rxn27845 (1-deoxy-D-xylulose-5-phosphate synthase; 1-Deoxy-D-xylulose-5-phosphate pyruvate-lyase (carboxylating); 1-deoxy-D-xylulose 5-phosphate synthase; 1-deoxy-D-xylulose-5-phosphate pyruvate-lyase (carboxylating); 1-deoxy-D-xylulose5-phosphatesynthase; DXP-synthase; DXS-RXN.d; pyruvate:D-glyceraldehyde-3-phosphate acetaldehydetransferase (decarboxylating)): Pyruvate + H+ + Glyceraldehyde3-phosphate = CO2 + 1-deoxy-D-xylulose5-phosphate
- VMH DXPS: h + Pyruvate + Glyceraldehyde 3-phosphate => Carbon dioxide + 1-deoxy-D-xylulose 5-phosphate
